2,2',3',4,4',5-hexachlorobiphenyl (part 6 of 17)
Mus musculus, Comparative Toxicogenomics Database, MeSH C029790

- [2,4,4'-trichlorobiphenyl co-treated with 2,5,2',5'-tetrachlorobiphenyl co-treated with 2,4,5,2',5'-pentachlorobiphenyl co-treated with 2,2',3',4,4',5-hexachlorobiphenyl co-treated with 2,4,5,2',4',5'-hexachlorobiphenyl co-treated with PCB 180] results in increased expression of FCGR1 mRNA (PMID 25510870)
- [2,4,4'-trichlorobiphenyl co-treated with 2,5,2',5'-tetrachlorobiphenyl co-treated with 2,4,5,2',5'-pentachlorobiphenyl co-treated with 2,2',3',4,4',5-hexachlorobiphenyl co-treated with 2,4,5,2',4',5'-hexachlorobiphenyl co-treated with PCB 180] results in increased expression of FCRL5 mRNA (PMID 25510870)
- [2,4,4'-trichlorobiphenyl co-treated with 2,5,2',5'-tetrachlorobiphenyl co-treated with 2,4,5,2',5'-pentachlorobiphenyl co-treated with 2,2',3',4,4',5-hexachlorobiphenyl co-treated with 2,4,5,2',4',5'-hexachlorobiphenyl co-treated with PCB 180] results in decreased expression of FER1L4 mRNA (PMID 25510870)
- [2,4,4'-trichlorobiphenyl co-treated with 2,5,2',5'-tetrachlorobiphenyl co-treated with 2,4,5,2',5'-pentachlorobiphenyl co-treated with 2,2',3',4,4',5-hexachlorobiphenyl co-treated with 2,4,5,2',4',5'-hexachlorobiphenyl co-treated with PCB 180] results in increased expression of FGD1 mRNA (PMID 25510870)
- [2,4,4'-trichlorobiphenyl co-treated with 2,5,2',5'-tetrachlorobiphenyl co-treated with 2,4,5,2',5'-pentachlorobiphenyl co-treated with 2,2',3',4,4',5-hexachlorobiphenyl co-treated with 2,4,5,2',4',5'-hexachlorobiphenyl co-treated with PCB 180] results in decreased expression of FGD4 mRNA (PMID 25510870)
- [2,4,4'-trichlorobiphenyl co-treated with 2,5,2',5'-tetrachlorobiphenyl co-treated with 2,4,5,2',5'-pentachlorobiphenyl co-treated with 2,2',3',4,4',5-hexachlorobiphenyl co-treated with 2,4,5,2',4',5'-hexachlorobiphenyl co-treated with PCB 180] results in decreased expression of FGF1 mRNA (PMID 25510870)
- [2,4,4'-trichlorobiphenyl co-treated with 2,5,2',5'-tetrachlorobiphenyl co-treated with 2,4,5,2',5'-pentachlorobiphenyl co-treated with 2,2',3',4,4',5-hexachlorobiphenyl co-treated with 2,4,5,2',4',5'-hexachlorobiphenyl co-treated with PCB 180] results in decreased expression of FGF12 mRNA (PMID 25510870)
- [2,4,4'-trichlorobiphenyl co-treated with 2,5,2',5'-tetrachlorobiphenyl co-treated with 2,4,5,2',5'-pentachlorobiphenyl co-treated with 2,2',3',4,4',5-hexachlorobiphenyl co-treated with 2,4,5,2',4',5'-hexachlorobiphenyl co-treated with PCB 180] results in decreased expression of FGF14 mRNA (PMID 25510870)
- [2,4,4'-trichlorobiphenyl co-treated with 2,5,2',5'-tetrachlorobiphenyl co-treated with 2,4,5,2',5'-pentachlorobiphenyl co-treated with 2,2',3',4,4',5-hexachlorobiphenyl co-treated with 2,4,5,2',4',5'-hexachlorobiphenyl co-treated with PCB 180] results in decreased expression of FGF21 mRNA (PMID 25510870)
- [2,4,4'-trichlorobiphenyl co-treated with 2,5,2',5'-tetrachlorobiphenyl co-treated with 2,4,5,2',5'-pentachlorobiphenyl co-treated with 2,2',3',4,4',5-hexachlorobiphenyl co-treated with 2,4,5,2',4',5'-hexachlorobiphenyl co-treated with PCB 180] results in increased expression of FGF3 mRNA (PMID 25510870)
- [2,4,4'-trichlorobiphenyl co-treated with 2,5,2',5'-tetrachlorobiphenyl co-treated with 2,4,5,2',5'-pentachlorobiphenyl co-treated with 2,2',3',4,4',5-hexachlorobiphenyl co-treated with 2,4,5,2',4',5'-hexachlorobiphenyl co-treated with PCB 180] results in decreased expression of FGF6 mRNA (PMID 25510870)
- [2,4,4'-trichlorobiphenyl co-treated with 2,5,2',5'-tetrachlorobiphenyl co-treated with 2,4,5,2',5'-pentachlorobiphenyl co-treated with 2,2',3',4,4',5-hexachlorobiphenyl co-treated with 2,4,5,2',4',5'-hexachlorobiphenyl co-treated with PCB 180] results in decreased expression of FGF7 mRNA (PMID 25510870)
- [2,4,4'-trichlorobiphenyl co-treated with 2,5,2',5'-tetrachlorobiphenyl co-treated with 2,4,5,2',5'-pentachlorobiphenyl co-treated with 2,2',3',4,4',5-hexachlorobiphenyl co-treated with 2,4,5,2',4',5'-hexachlorobiphenyl co-treated with PCB 180] results in decreased expression of FGGY mRNA (PMID 25510870)
- [2,4,4'-trichlorobiphenyl co-treated with 2,5,2',5'-tetrachlorobiphenyl co-treated with 2,4,5,2',5'-pentachlorobiphenyl co-treated with 2,2',3',4,4',5-hexachlorobiphenyl co-treated with 2,4,5,2',4',5'-hexachlorobiphenyl co-treated with PCB 180] results in decreased expression of FHIP1A mRNA (PMID 25510870)
- [2,4,4'-trichlorobiphenyl co-treated with 2,5,2',5'-tetrachlorobiphenyl co-treated with 2,4,5,2',5'-pentachlorobiphenyl co-treated with 2,2',3',4,4',5-hexachlorobiphenyl co-treated with 2,4,5,2',4',5'-hexachlorobiphenyl co-treated with PCB 180] results in increased expression of FIGNL1 mRNA (PMID 25510870)
- [2,4,4'-trichlorobiphenyl co-treated with 2,5,2',5'-tetrachlorobiphenyl co-treated with 2,4,5,2',5'-pentachlorobiphenyl co-treated with 2,2',3',4,4',5-hexachlorobiphenyl co-treated with 2,4,5,2',4',5'-hexachlorobiphenyl co-treated with PCB 180] results in increased expression of FITM1 mRNA (PMID 25510870)
- [2,4,4'-trichlorobiphenyl co-treated with 2,5,2',5'-tetrachlorobiphenyl co-treated with 2,4,5,2',5'-pentachlorobiphenyl co-treated with 2,2',3',4,4',5-hexachlorobiphenyl co-treated with 2,4,5,2',4',5'-hexachlorobiphenyl co-treated with PCB 180] results in decreased expression of FKBP1A mRNA (PMID 25510870)
- [2,4,4'-trichlorobiphenyl co-treated with 2,5,2',5'-tetrachlorobiphenyl co-treated with 2,4,5,2',5'-pentachlorobiphenyl co-treated with 2,2',3',4,4',5-hexachlorobiphenyl co-treated with 2,4,5,2',4',5'-hexachlorobiphenyl co-treated with PCB 180] results in increased expression of FLNA mRNA (PMID 25510870)
- [2,4,4'-trichlorobiphenyl co-treated with 2,5,2',5'-tetrachlorobiphenyl co-treated with 2,4,5,2',5'-pentachlorobiphenyl co-treated with 2,2',3',4,4',5-hexachlorobiphenyl co-treated with 2,4,5,2',4',5'-hexachlorobiphenyl co-treated with PCB 180] results in increased expression of FLT1 mRNA (PMID 25510870)
- [2,4,4'-trichlorobiphenyl co-treated with 2,5,2',5'-tetrachlorobiphenyl co-treated with 2,4,5,2',5'-pentachlorobiphenyl co-treated with 2,2',3',4,4',5-hexachlorobiphenyl co-treated with 2,4,5,2',4',5'-hexachlorobiphenyl co-treated with PCB 180] results in increased expression of FN1 mRNA (PMID 25510870)
- [2,4,4'-trichlorobiphenyl co-treated with 2,5,2',5'-tetrachlorobiphenyl co-treated with 2,4,5,2',5'-pentachlorobiphenyl co-treated with 2,2',3',4,4',5-hexachlorobiphenyl co-treated with 2,4,5,2',4',5'-hexachlorobiphenyl co-treated with PCB 180] results in decreased expression of FNBP1 mRNA (PMID 25510870)
- [2,4,4'-trichlorobiphenyl co-treated with 2,5,2',5'-tetrachlorobiphenyl co-treated with 2,4,5,2',5'-pentachlorobiphenyl co-treated with 2,2',3',4,4',5-hexachlorobiphenyl co-treated with 2,4,5,2',4',5'-hexachlorobiphenyl co-treated with PCB 180] results in increased expression of FNBP1L mRNA (PMID 25510870)
- [2,4,4'-trichlorobiphenyl co-treated with 2,5,2',5'-tetrachlorobiphenyl co-treated with 2,4,5,2',5'-pentachlorobiphenyl co-treated with 2,2',3',4,4',5-hexachlorobiphenyl co-treated with 2,4,5,2',4',5'-hexachlorobiphenyl co-treated with PCB 180] results in increased expression of FNBP4 mRNA (PMID 25510870)
- [2,4,4'-trichlorobiphenyl co-treated with 2,5,2',5'-tetrachlorobiphenyl co-treated with 2,4,5,2',5'-pentachlorobiphenyl co-treated with 2,2',3',4,4',5-hexachlorobiphenyl co-treated with 2,4,5,2',4',5'-hexachlorobiphenyl co-treated with PCB 180] results in increased expression of FNDC1 mRNA (PMID 25510870)
- [2,4,4'-trichlorobiphenyl co-treated with 2,5,2',5'-tetrachlorobiphenyl co-treated with 2,4,5,2',5'-pentachlorobiphenyl co-treated with 2,2',3',4,4',5-hexachlorobiphenyl co-treated with 2,4,5,2',4',5'-hexachlorobiphenyl co-treated with PCB 180] results in decreased expression of FOLR1 mRNA (PMID 25510870)
- [2,4,4'-trichlorobiphenyl co-treated with 2,5,2',5'-tetrachlorobiphenyl co-treated with 2,4,5,2',5'-pentachlorobiphenyl co-treated with 2,2',3',4,4',5-hexachlorobiphenyl co-treated with 2,4,5,2',4',5'-hexachlorobiphenyl co-treated with PCB 180] results in decreased expression of FOXL2 mRNA (PMID 25510870)
- [2,4,4'-trichlorobiphenyl co-treated with 2,5,2',5'-tetrachlorobiphenyl co-treated with 2,4,5,2',5'-pentachlorobiphenyl co-treated with 2,2',3',4,4',5-hexachlorobiphenyl co-treated with 2,4,5,2',4',5'-hexachlorobiphenyl co-treated with PCB 180] results in increased expression of FOXM1 mRNA (PMID 25510870)
- [2,4,4'-trichlorobiphenyl co-treated with 2,5,2',5'-tetrachlorobiphenyl co-treated with 2,4,5,2',5'-pentachlorobiphenyl co-treated with 2,2',3',4,4',5-hexachlorobiphenyl co-treated with 2,4,5,2',4',5'-hexachlorobiphenyl co-treated with PCB 180] results in increased expression of FOXP1 mRNA (PMID 25510870)
- [2,4,4'-trichlorobiphenyl co-treated with 2,5,2',5'-tetrachlorobiphenyl co-treated with 2,4,5,2',5'-pentachlorobiphenyl co-treated with 2,2',3',4,4',5-hexachlorobiphenyl co-treated with 2,4,5,2',4',5'-hexachlorobiphenyl co-treated with PCB 180] results in increased expression of FOXP2 mRNA (PMID 25510870)
- [2,4,4'-trichlorobiphenyl co-treated with 2,5,2',5'-tetrachlorobiphenyl co-treated with 2,4,5,2',5'-pentachlorobiphenyl co-treated with 2,2',3',4,4',5-hexachlorobiphenyl co-treated with 2,4,5,2',4',5'-hexachlorobiphenyl co-treated with PCB 180] results in increased expression of FRMD4A mRNA (PMID 25510870)
- [2,4,4'-trichlorobiphenyl co-treated with 2,5,2',5'-tetrachlorobiphenyl co-treated with 2,4,5,2',5'-pentachlorobiphenyl co-treated with 2,2',3',4,4',5-hexachlorobiphenyl co-treated with 2,4,5,2',4',5'-hexachlorobiphenyl co-treated with PCB 180] results in increased expression of FRMPD3 mRNA (PMID 25510870)
- [2,4,4'-trichlorobiphenyl co-treated with 2,5,2',5'-tetrachlorobiphenyl co-treated with 2,4,5,2',5'-pentachlorobiphenyl co-treated with 2,2',3',4,4',5-hexachlorobiphenyl co-treated with 2,4,5,2',4',5'-hexachlorobiphenyl co-treated with PCB 180] results in decreased expression of FRMPD4 mRNA (PMID 25510870)
- [2,4,4'-trichlorobiphenyl co-treated with 2,5,2',5'-tetrachlorobiphenyl co-treated with 2,4,5,2',5'-pentachlorobiphenyl co-treated with 2,2',3',4,4',5-hexachlorobiphenyl co-treated with 2,4,5,2',4',5'-hexachlorobiphenyl co-treated with PCB 180] results in decreased expression of FRY mRNA (PMID 25510870)
- [2,4,4'-trichlorobiphenyl co-treated with 2,5,2',5'-tetrachlorobiphenyl co-treated with 2,4,5,2',5'-pentachlorobiphenyl co-treated with 2,2',3',4,4',5-hexachlorobiphenyl co-treated with 2,4,5,2',4',5'-hexachlorobiphenyl co-treated with PCB 180] results in increased expression of FRYL mRNA (PMID 25510870)
- [2,4,4'-trichlorobiphenyl co-treated with 2,5,2',5'-tetrachlorobiphenyl co-treated with 2,4,5,2',5'-pentachlorobiphenyl co-treated with 2,2',3',4,4',5-hexachlorobiphenyl co-treated with 2,4,5,2',4',5'-hexachlorobiphenyl co-treated with PCB 180] results in increased expression of FTSJ1 mRNA (PMID 25510870)
- [2,4,4'-trichlorobiphenyl co-treated with 2,5,2',5'-tetrachlorobiphenyl co-treated with 2,4,5,2',5'-pentachlorobiphenyl co-treated with 2,2',3',4,4',5-hexachlorobiphenyl co-treated with 2,4,5,2',4',5'-hexachlorobiphenyl co-treated with PCB 180] results in decreased expression of FUOM mRNA (PMID 25510870)
- [2,4,4'-trichlorobiphenyl co-treated with 2,5,2',5'-tetrachlorobiphenyl co-treated with 2,4,5,2',5'-pentachlorobiphenyl co-treated with 2,2',3',4,4',5-hexachlorobiphenyl co-treated with 2,4,5,2',4',5'-hexachlorobiphenyl co-treated with PCB 180] results in decreased expression of FUT7 mRNA (PMID 25510870)
- [2,4,4'-trichlorobiphenyl co-treated with 2,5,2',5'-tetrachlorobiphenyl co-treated with 2,4,5,2',5'-pentachlorobiphenyl co-treated with 2,2',3',4,4',5-hexachlorobiphenyl co-treated with 2,4,5,2',4',5'-hexachlorobiphenyl co-treated with PCB 180] results in decreased expression of FXYD1 mRNA (PMID 25510870)
- [2,4,4'-trichlorobiphenyl co-treated with 2,5,2',5'-tetrachlorobiphenyl co-treated with 2,4,5,2',5'-pentachlorobiphenyl co-treated with 2,2',3',4,4',5-hexachlorobiphenyl co-treated with 2,4,5,2',4',5'-hexachlorobiphenyl co-treated with PCB 180] results in increased expression of G2E3 mRNA (PMID 25510870)
- [2,4,4'-trichlorobiphenyl co-treated with 2,5,2',5'-tetrachlorobiphenyl co-treated with 2,4,5,2',5'-pentachlorobiphenyl co-treated with 2,2',3',4,4',5-hexachlorobiphenyl co-treated with 2,4,5,2',4',5'-hexachlorobiphenyl co-treated with PCB 180] results in decreased expression of GAA mRNA (PMID 25510870)
- [2,4,4'-trichlorobiphenyl co-treated with 2,5,2',5'-tetrachlorobiphenyl co-treated with 2,4,5,2',5'-pentachlorobiphenyl co-treated with 2,2',3',4,4',5-hexachlorobiphenyl co-treated with 2,4,5,2',4',5'-hexachlorobiphenyl co-treated with PCB 180] results in increased expression of GABPB1 mRNA (PMID 25510870)
- [2,4,4'-trichlorobiphenyl co-treated with 2,5,2',5'-tetrachlorobiphenyl co-treated with 2,4,5,2',5'-pentachlorobiphenyl co-treated with 2,2',3',4,4',5-hexachlorobiphenyl co-treated with 2,4,5,2',4',5'-hexachlorobiphenyl co-treated with PCB 180] results in decreased expression of GABRP mRNA (PMID 25510870)
- [2,4,4'-trichlorobiphenyl co-treated with 2,5,2',5'-tetrachlorobiphenyl co-treated with 2,4,5,2',5'-pentachlorobiphenyl co-treated with 2,2',3',4,4',5-hexachlorobiphenyl co-treated with 2,4,5,2',4',5'-hexachlorobiphenyl co-treated with PCB 180] results in decreased expression of GADL1 mRNA (PMID 25510870)
- [2,4,4'-trichlorobiphenyl co-treated with 2,5,2',5'-tetrachlorobiphenyl co-treated with 2,4,5,2',5'-pentachlorobiphenyl co-treated with 2,2',3',4,4',5-hexachlorobiphenyl co-treated with 2,4,5,2',4',5'-hexachlorobiphenyl co-treated with PCB 180] results in decreased expression of GALNS mRNA (PMID 25510870)
- [2,4,4'-trichlorobiphenyl co-treated with 2,5,2',5'-tetrachlorobiphenyl co-treated with 2,4,5,2',5'-pentachlorobiphenyl co-treated with 2,2',3',4,4',5-hexachlorobiphenyl co-treated with 2,4,5,2',4',5'-hexachlorobiphenyl co-treated with PCB 180] results in decreased expression of GALNT15 mRNA (PMID 25510870)
- [2,4,4'-trichlorobiphenyl co-treated with 2,5,2',5'-tetrachlorobiphenyl co-treated with 2,4,5,2',5'-pentachlorobiphenyl co-treated with 2,2',3',4,4',5-hexachlorobiphenyl co-treated with 2,4,5,2',4',5'-hexachlorobiphenyl co-treated with PCB 180] results in decreased expression of GALNT17 mRNA (PMID 25510870)
- [2,4,4'-trichlorobiphenyl co-treated with 2,5,2',5'-tetrachlorobiphenyl co-treated with 2,4,5,2',5'-pentachlorobiphenyl co-treated with 2,2',3',4,4',5-hexachlorobiphenyl co-treated with 2,4,5,2',4',5'-hexachlorobiphenyl co-treated with PCB 180] results in decreased expression of GALNTL6 mRNA (PMID 25510870)
- [2,4,4'-trichlorobiphenyl co-treated with 2,5,2',5'-tetrachlorobiphenyl co-treated with 2,4,5,2',5'-pentachlorobiphenyl co-treated with 2,2',3',4,4',5-hexachlorobiphenyl co-treated with 2,4,5,2',4',5'-hexachlorobiphenyl co-treated with PCB 180] results in increased expression of GALR1 mRNA (PMID 25510870)
- [2,4,4'-trichlorobiphenyl co-treated with 2,5,2',5'-tetrachlorobiphenyl co-treated with 2,4,5,2',5'-pentachlorobiphenyl co-treated with 2,2',3',4,4',5-hexachlorobiphenyl co-treated with 2,4,5,2',4',5'-hexachlorobiphenyl co-treated with PCB 180] results in decreased expression of GAPDHS mRNA (PMID 25510870)
- [2,4,4'-trichlorobiphenyl co-treated with 2,5,2',5'-tetrachlorobiphenyl co-treated with 2,4,5,2',5'-pentachlorobiphenyl co-treated with 2,2',3',4,4',5-hexachlorobiphenyl co-treated with 2,4,5,2',4',5'-hexachlorobiphenyl co-treated with PCB 180] results in increased expression of GAR1 mRNA (PMID 25510870)
- [2,4,4'-trichlorobiphenyl co-treated with 2,5,2',5'-tetrachlorobiphenyl co-treated with 2,4,5,2',5'-pentachlorobiphenyl co-treated with 2,2',3',4,4',5-hexachlorobiphenyl co-treated with 2,4,5,2',4',5'-hexachlorobiphenyl co-treated with PCB 180] results in decreased expression of GARNL3 mRNA (PMID 25510870)
- [2,4,4'-trichlorobiphenyl co-treated with 2,5,2',5'-tetrachlorobiphenyl co-treated with 2,4,5,2',5'-pentachlorobiphenyl co-treated with 2,2',3',4,4',5-hexachlorobiphenyl co-treated with 2,4,5,2',4',5'-hexachlorobiphenyl co-treated with PCB 180] results in decreased expression of GAS7 mRNA (PMID 25510870)
- [2,4,4'-trichlorobiphenyl co-treated with 2,5,2',5'-tetrachlorobiphenyl co-treated with 2,4,5,2',5'-pentachlorobiphenyl co-treated with 2,2',3',4,4',5-hexachlorobiphenyl co-treated with 2,4,5,2',4',5'-hexachlorobiphenyl co-treated with PCB 180] results in increased expression of GATA1 mRNA (PMID 25510870)
- [2,4,4'-trichlorobiphenyl co-treated with 2,5,2',5'-tetrachlorobiphenyl co-treated with 2,4,5,2',5'-pentachlorobiphenyl co-treated with 2,2',3',4,4',5-hexachlorobiphenyl co-treated with 2,4,5,2',4',5'-hexachlorobiphenyl co-treated with PCB 180] results in increased expression of GATA3 mRNA (PMID 25510870)
- [2,4,4'-trichlorobiphenyl co-treated with 2,5,2',5'-tetrachlorobiphenyl co-treated with 2,4,5,2',5'-pentachlorobiphenyl co-treated with 2,2',3',4,4',5-hexachlorobiphenyl co-treated with 2,4,5,2',4',5'-hexachlorobiphenyl co-treated with PCB 180] results in decreased expression of GATAD1 mRNA (PMID 25510870)
- [2,4,4'-trichlorobiphenyl co-treated with 2,5,2',5'-tetrachlorobiphenyl co-treated with 2,4,5,2',5'-pentachlorobiphenyl co-treated with 2,2',3',4,4',5-hexachlorobiphenyl co-treated with 2,4,5,2',4',5'-hexachlorobiphenyl co-treated with PCB 180] results in increased expression of GBP4 mRNA (PMID 25510870)
- [2,4,4'-trichlorobiphenyl co-treated with 2,5,2',5'-tetrachlorobiphenyl co-treated with 2,4,5,2',5'-pentachlorobiphenyl co-treated with 2,2',3',4,4',5-hexachlorobiphenyl co-treated with 2,4,5,2',4',5'-hexachlorobiphenyl co-treated with PCB 180] results in decreased expression of GBX1 mRNA (PMID 25510870)
- [2,4,4'-trichlorobiphenyl co-treated with 2,5,2',5'-tetrachlorobiphenyl co-treated with 2,4,5,2',5'-pentachlorobiphenyl co-treated with 2,2',3',4,4',5-hexachlorobiphenyl co-treated with 2,4,5,2',4',5'-hexachlorobiphenyl co-treated with PCB 180] results in increased expression of GDAP10 mRNA (PMID 25510870)
- [2,4,4'-trichlorobiphenyl co-treated with 2,5,2',5'-tetrachlorobiphenyl co-treated with 2,4,5,2',5'-pentachlorobiphenyl co-treated with 2,2',3',4,4',5-hexachlorobiphenyl co-treated with 2,4,5,2',4',5'-hexachlorobiphenyl co-treated with PCB 180] results in decreased expression of GDF6 mRNA (PMID 25510870)
- [2,4,4'-trichlorobiphenyl co-treated with 2,5,2',5'-tetrachlorobiphenyl co-treated with 2,4,5,2',5'-pentachlorobiphenyl co-treated with 2,2',3',4,4',5-hexachlorobiphenyl co-treated with 2,4,5,2',4',5'-hexachlorobiphenyl co-treated with PCB 180] results in increased expression of GDPD5 mRNA (PMID 25510870)
- [2,4,4'-trichlorobiphenyl co-treated with 2,5,2',5'-tetrachlorobiphenyl co-treated with 2,4,5,2',5'-pentachlorobiphenyl co-treated with 2,2',3',4,4',5-hexachlorobiphenyl co-treated with 2,4,5,2',4',5'-hexachlorobiphenyl co-treated with PCB 180] results in increased expression of GDPGP1 mRNA (PMID 25510870)
- [2,4,4'-trichlorobiphenyl co-treated with 2,5,2',5'-tetrachlorobiphenyl co-treated with 2,4,5,2',5'-pentachlorobiphenyl co-treated with 2,2',3',4,4',5-hexachlorobiphenyl co-treated with 2,4,5,2',4',5'-hexachlorobiphenyl co-treated with PCB 180] results in increased expression of GEMIN6 mRNA (PMID 25510870)
- [2,4,4'-trichlorobiphenyl co-treated with 2,5,2',5'-tetrachlorobiphenyl co-treated with 2,4,5,2',5'-pentachlorobiphenyl co-treated with 2,2',3',4,4',5-hexachlorobiphenyl co-treated with 2,4,5,2',4',5'-hexachlorobiphenyl co-treated with PCB 180] results in decreased expression of GFOD1 mRNA (PMID 25510870)
- [2,4,4'-trichlorobiphenyl co-treated with 2,5,2',5'-tetrachlorobiphenyl co-treated with 2,4,5,2',5'-pentachlorobiphenyl co-treated with 2,2',3',4,4',5-hexachlorobiphenyl co-treated with 2,4,5,2',4',5'-hexachlorobiphenyl co-treated with PCB 180] results in increased expression of GFRA2 mRNA (PMID 25510870)
- [2,4,4'-trichlorobiphenyl co-treated with 2,5,2',5'-tetrachlorobiphenyl co-treated with 2,4,5,2',5'-pentachlorobiphenyl co-treated with 2,2',3',4,4',5-hexachlorobiphenyl co-treated with 2,4,5,2',4',5'-hexachlorobiphenyl co-treated with PCB 180] results in decreased expression of GGACT mRNA (PMID 25510870)
- [2,4,4'-trichlorobiphenyl co-treated with 2,5,2',5'-tetrachlorobiphenyl co-treated with 2,4,5,2',5'-pentachlorobiphenyl co-treated with 2,2',3',4,4',5-hexachlorobiphenyl co-treated with 2,4,5,2',4',5'-hexachlorobiphenyl co-treated with PCB 180] results in decreased expression of GGNBP1 mRNA (PMID 25510870)
- [2,4,4'-trichlorobiphenyl co-treated with 2,5,2',5'-tetrachlorobiphenyl co-treated with 2,4,5,2',5'-pentachlorobiphenyl co-treated with 2,2',3',4,4',5-hexachlorobiphenyl co-treated with 2,4,5,2',4',5'-hexachlorobiphenyl co-treated with PCB 180] results in decreased expression of GGT6 mRNA (PMID 25510870)
- [2,4,4'-trichlorobiphenyl co-treated with 2,5,2',5'-tetrachlorobiphenyl co-treated with 2,4,5,2',5'-pentachlorobiphenyl co-treated with 2,2',3',4,4',5-hexachlorobiphenyl co-treated with 2,4,5,2',4',5'-hexachlorobiphenyl co-treated with PCB 180] results in increased expression of GIMAP8 mRNA (PMID 25510870)
- [2,4,4'-trichlorobiphenyl co-treated with 2,5,2',5'-tetrachlorobiphenyl co-treated with 2,4,5,2',5'-pentachlorobiphenyl co-treated with 2,2',3',4,4',5-hexachlorobiphenyl co-treated with 2,4,5,2',4',5'-hexachlorobiphenyl co-treated with PCB 180] results in increased expression of GINS1 mRNA (PMID 25510870)
- [2,4,4'-trichlorobiphenyl co-treated with 2,5,2',5'-tetrachlorobiphenyl co-treated with 2,4,5,2',5'-pentachlorobiphenyl co-treated with 2,2',3',4,4',5-hexachlorobiphenyl co-treated with 2,4,5,2',4',5'-hexachlorobiphenyl co-treated with PCB 180] results in decreased expression of GIPC2 mRNA (PMID 25510870)
- [2,4,4'-trichlorobiphenyl co-treated with 2,5,2',5'-tetrachlorobiphenyl co-treated with 2,4,5,2',5'-pentachlorobiphenyl co-treated with 2,2',3',4,4',5-hexachlorobiphenyl co-treated with 2,4,5,2',4',5'-hexachlorobiphenyl co-treated with PCB 180] results in increased expression of GLCE mRNA (PMID 25510870)
- [2,4,4'-trichlorobiphenyl co-treated with 2,5,2',5'-tetrachlorobiphenyl co-treated with 2,4,5,2',5'-pentachlorobiphenyl co-treated with 2,2',3',4,4',5-hexachlorobiphenyl co-treated with 2,4,5,2',4',5'-hexachlorobiphenyl co-treated with PCB 180] results in increased expression of GLI2 mRNA (PMID 25510870)
- [2,4,4'-trichlorobiphenyl co-treated with 2,5,2',5'-tetrachlorobiphenyl co-treated with 2,4,5,2',5'-pentachlorobiphenyl co-treated with 2,2',3',4,4',5-hexachlorobiphenyl co-treated with 2,4,5,2',4',5'-hexachlorobiphenyl co-treated with PCB 180] results in decreased expression of GLS mRNA (PMID 25510870)
- [2,4,4'-trichlorobiphenyl co-treated with 2,5,2',5'-tetrachlorobiphenyl co-treated with 2,4,5,2',5'-pentachlorobiphenyl co-treated with 2,2',3',4,4',5-hexachlorobiphenyl co-treated with 2,4,5,2',4',5'-hexachlorobiphenyl co-treated with PCB 180] results in decreased expression of GLT1D1 mRNA (PMID 25510870)
- [2,4,4'-trichlorobiphenyl co-treated with 2,5,2',5'-tetrachlorobiphenyl co-treated with 2,4,5,2',5'-pentachlorobiphenyl co-treated with 2,2',3',4,4',5-hexachlorobiphenyl co-treated with 2,4,5,2',4',5'-hexachlorobiphenyl co-treated with PCB 180] results in decreased expression of GLTP mRNA (PMID 25510870)
- [2,4,4'-trichlorobiphenyl co-treated with 2,5,2',5'-tetrachlorobiphenyl co-treated with 2,4,5,2',5'-pentachlorobiphenyl co-treated with 2,2',3',4,4',5-hexachlorobiphenyl co-treated with 2,4,5,2',4',5'-hexachlorobiphenyl co-treated with PCB 180] results in increased expression of GMEB1 mRNA (PMID 25510870)
- [2,4,4'-trichlorobiphenyl co-treated with 2,5,2',5'-tetrachlorobiphenyl co-treated with 2,4,5,2',5'-pentachlorobiphenyl co-treated with 2,2',3',4,4',5-hexachlorobiphenyl co-treated with 2,4,5,2',4',5'-hexachlorobiphenyl co-treated with PCB 180] results in decreased expression of GMPPA mRNA (PMID 25510870)
- [2,4,4'-trichlorobiphenyl co-treated with 2,5,2',5'-tetrachlorobiphenyl co-treated with 2,4,5,2',5'-pentachlorobiphenyl co-treated with 2,2',3',4,4',5-hexachlorobiphenyl co-treated with 2,4,5,2',4',5'-hexachlorobiphenyl co-treated with PCB 180] results in increased expression of GMPS mRNA (PMID 25510870)
- [2,4,4'-trichlorobiphenyl co-treated with 2,5,2',5'-tetrachlorobiphenyl co-treated with 2,4,5,2',5'-pentachlorobiphenyl co-treated with 2,2',3',4,4',5-hexachlorobiphenyl co-treated with 2,4,5,2',4',5'-hexachlorobiphenyl co-treated with PCB 180] results in decreased expression of GNAL mRNA (PMID 25510870)
- [2,4,4'-trichlorobiphenyl co-treated with 2,5,2',5'-tetrachlorobiphenyl co-treated with 2,4,5,2',5'-pentachlorobiphenyl co-treated with 2,2',3',4,4',5-hexachlorobiphenyl co-treated with 2,4,5,2',4',5'-hexachlorobiphenyl co-treated with PCB 180] results in increased expression of GNB3 mRNA (PMID 25510870)
- [2,4,4'-trichlorobiphenyl co-treated with 2,5,2',5'-tetrachlorobiphenyl co-treated with 2,4,5,2',5'-pentachlorobiphenyl co-treated with 2,2',3',4,4',5-hexachlorobiphenyl co-treated with 2,4,5,2',4',5'-hexachlorobiphenyl co-treated with PCB 180] results in decreased expression of GNG13 mRNA (PMID 25510870)
- [2,4,4'-trichlorobiphenyl co-treated with 2,5,2',5'-tetrachlorobiphenyl co-treated with 2,4,5,2',5'-pentachlorobiphenyl co-treated with 2,2',3',4,4',5-hexachlorobiphenyl co-treated with 2,4,5,2',4',5'-hexachlorobiphenyl co-treated with PCB 180] results in decreased expression of GNG7 mRNA (PMID 25510870)
- [2,4,4'-trichlorobiphenyl co-treated with 2,5,2',5'-tetrachlorobiphenyl co-treated with 2,4,5,2',5'-pentachlorobiphenyl co-treated with 2,2',3',4,4',5-hexachlorobiphenyl co-treated with 2,4,5,2',4',5'-hexachlorobiphenyl co-treated with PCB 180] results in decreased expression of GNG8 mRNA (PMID 25510870)
- [2,4,4'-trichlorobiphenyl co-treated with 2,5,2',5'-tetrachlorobiphenyl co-treated with 2,4,5,2',5'-pentachlorobiphenyl co-treated with 2,2',3',4,4',5-hexachlorobiphenyl co-treated with 2,4,5,2',4',5'-hexachlorobiphenyl co-treated with PCB 180] results in increased expression of GPC2 mRNA (PMID 25510870)
- [2,4,4'-trichlorobiphenyl co-treated with 2,5,2',5'-tetrachlorobiphenyl co-treated with 2,4,5,2',5'-pentachlorobiphenyl co-treated with 2,2',3',4,4',5-hexachlorobiphenyl co-treated with 2,4,5,2',4',5'-hexachlorobiphenyl co-treated with PCB 180] results in decreased expression of GPC5 mRNA (PMID 25510870)
- [2,4,4'-trichlorobiphenyl co-treated with 2,5,2',5'-tetrachlorobiphenyl co-treated with 2,4,5,2',5'-pentachlorobiphenyl co-treated with 2,2',3',4,4',5-hexachlorobiphenyl co-treated with 2,4,5,2',4',5'-hexachlorobiphenyl co-treated with PCB 180] results in decreased expression of GPR137C mRNA (PMID 25510870)
- [2,4,4'-trichlorobiphenyl co-treated with 2,5,2',5'-tetrachlorobiphenyl co-treated with 2,4,5,2',5'-pentachlorobiphenyl co-treated with 2,2',3',4,4',5-hexachlorobiphenyl co-treated with 2,4,5,2',4',5'-hexachlorobiphenyl co-treated with PCB 180] results in decreased expression of GPR165 mRNA (PMID 25510870)
- [2,4,4'-trichlorobiphenyl co-treated with 2,5,2',5'-tetrachlorobiphenyl co-treated with 2,4,5,2',5'-pentachlorobiphenyl co-treated with 2,2',3',4,4',5-hexachlorobiphenyl co-treated with 2,4,5,2',4',5'-hexachlorobiphenyl co-treated with PCB 180] results in decreased expression of GPR37 mRNA (PMID 25510870)
- [2,4,4'-trichlorobiphenyl co-treated with 2,5,2',5'-tetrachlorobiphenyl co-treated with 2,4,5,2',5'-pentachlorobiphenyl co-treated with 2,2',3',4,4',5-hexachlorobiphenyl co-treated with 2,4,5,2',4',5'-hexachlorobiphenyl co-treated with PCB 180] results in decreased expression of GPR75 mRNA (PMID 25510870)
- [2,4,4'-trichlorobiphenyl co-treated with 2,5,2',5'-tetrachlorobiphenyl co-treated with 2,4,5,2',5'-pentachlorobiphenyl co-treated with 2,2',3',4,4',5-hexachlorobiphenyl co-treated with 2,4,5,2',4',5'-hexachlorobiphenyl co-treated with PCB 180] results in increased expression of GPR82 mRNA (PMID 25510870)
- [2,4,4'-trichlorobiphenyl co-treated with 2,5,2',5'-tetrachlorobiphenyl co-treated with 2,4,5,2',5'-pentachlorobiphenyl co-treated with 2,2',3',4,4',5-hexachlorobiphenyl co-treated with 2,4,5,2',4',5'-hexachlorobiphenyl co-treated with PCB 180] results in increased expression of GPR88 mRNA (PMID 25510870)
- [2,4,4'-trichlorobiphenyl co-treated with 2,5,2',5'-tetrachlorobiphenyl co-treated with 2,4,5,2',5'-pentachlorobiphenyl co-treated with 2,2',3',4,4',5-hexachlorobiphenyl co-treated with 2,4,5,2',4',5'-hexachlorobiphenyl co-treated with PCB 180] results in decreased expression of GPRC5B mRNA (PMID 25510870)
- [2,4,4'-trichlorobiphenyl co-treated with 2,5,2',5'-tetrachlorobiphenyl co-treated with 2,4,5,2',5'-pentachlorobiphenyl co-treated with 2,2',3',4,4',5-hexachlorobiphenyl co-treated with 2,4,5,2',4',5'-hexachlorobiphenyl co-treated with PCB 180] results in decreased expression of GPRC5C mRNA (PMID 25510870)
- [2,4,4'-trichlorobiphenyl co-treated with 2,5,2',5'-tetrachlorobiphenyl co-treated with 2,4,5,2',5'-pentachlorobiphenyl co-treated with 2,2',3',4,4',5-hexachlorobiphenyl co-treated with 2,4,5,2',4',5'-hexachlorobiphenyl co-treated with PCB 180] results in increased expression of GPRIN3 mRNA (PMID 25510870)
